itga5 (ZFIN:ZDB-GENE-031116-52)
GO-CAM causal activity model. Organism: Danio rerio.

Annotated activities:
- itga5 has fibronectin binding [genetic interaction: PMID 19641014]
- itga5 acts causally upstream of or within glial cell development [mutant phenotype: PMID 30924555]
- itga5 acts causally upstream of or within somite rostral/caudal axis specification [genetic interaction: PMID 23192979]
- itga5 acts causally upstream of or within embryonic viscerocranium morphogenesis [genetic interaction: PMID 25810090]
- itga5 acts causally upstream of or within lens fiber cell morphogenesis [mutant phenotype: PMID 23097490]
- itga5 acts causally upstream of or within lens morphogenesis in camera-type eye [mutant phenotype: PMID 23097490]
- itga5 acts causally upstream of or within skeletal system development [mutant phenotype: PMID 15269787]
- itga5 acts causally upstream of or within adrenal gland development [mutant phenotype: PMID 22937010]
- itga5 acts causally upstream of or within cell migration involved in sprouting angiogenesis [mutant phenotype: PMID 22937010]
- itga5 acts causally upstream of or within vasculature development [genetic interaction: PMID 23362312]
- itga5 acts causally upstream of or within retina development in camera-type eye [mutant phenotype: PMID 30924555]
- itga5 acts causally upstream of or within extracellular matrix assembly [mutant phenotype: PMID 19641014]
- itga5 acts causally upstream of or within axis elongation involved in somitogenesis [mutant phenotype: PMID 23810535]
- itga5 acts causally upstream of or within somitogenesis [mutant phenotype: PMID 15809039]
- itga5 has protein heterodimerization activity [physical interaction: PMID 19747169]
Other statements:
- itga5 (located in membrane) [author statement without traceable support: PMID 15809040]